Organism: Escherichia coli (strain K12)

Sub-pathway: lipid IV(A) from (3R)-3-hydroxytetradecanoyl-[acyl-carrier-protein] and UDP-N-acetyl-alpha-D-glucosamine
Step 1 of 6: Acyl-[acyl-carrier-protein]--UDP-N-acetylglucosamine O-acyltransferase, gene lpxA (b0181), UniProt P0A722, EC 2.3.1.129
  a (3R)-hydroxyacyl-[ACP] + UDP-N-acetyl-alpha-D-glucosamine = a UDP-3-O-[(3R)-3-hydroxyacyl]-N-acetyl-alpha-D-glucosamine + holo-[ACP] [RHEA:67812]
  Location: Cytoplasm
  Function: Involved in the biosynthesis of lipid A, a phosphorylated glycolipid that anchors the lipopolysaccharide to the outer membrane of the cell.
  Evidence for the pathway: by sequence model
Step 2 of 6: UDP-3-O-acyl-N-acetylglucosamine deacetylase, gene lpxC (b0096), UniProt P0A725, EC 3.5.1.108
  a UDP-3-O-[(3R)-3-hydroxyacyl]-N-acetyl-alpha-D-glucosamine + H2O = a UDP-3-O-[(3R)-3-hydroxyacyl]-alpha-D-glucosamine + acetate [RHEA:67816] PMID:10026271, PMID:11148046, PMID:15705580, PMID:8530464, PMID:8824222
  Cofactors: Zn(2+), Fe(2+)
  Regulation: Regulation occurs at the protein level, via degradation of LpxC by the FtsH protease (PubMed:10048027, PubMed:16420369, PubMed:21193611, PubMed:23417489). Degradation is growth rate-dependent. LpxC is degraded rapidly during slow growth, probably to avoid toxic overproduction of lipopolysaccharides, but is highly stable under optimal growth conditions (PubMed:23417489). Increased amounts of LpxC are made under conditions that reduce the lipid A content of cells (PubMed:8824222). Inhibited by metal chelators such as EDTA and dipicolinic acid (DPA) and by high concentrations of Zn(2+) (PubMed:10026271).
  Function: Catalyzes the hydrolysis of UDP-3-O-myristoyl-N-acetylglucosamine to form UDP-3-O-myristoylglucosamine and acetate, the committed step in lipid A biosynthesis.
  Evidence for the pathway: experimental (PMID:8530464)
Step 3 of 6: UDP-3-O-(3-hydroxymyristoyl)glucosamine N-acyltransferase, gene lpxD (b0179), UniProt P21645, EC 2.3.1.191
  a UDP-3-O-[(3R)-3-hydroxyacyl]-alpha-D-glucosamine + a (3R)-hydroxyacyl-[ACP] = a UDP-2-N,3-O-bis[(3R)-3-hydroxyacyl]-alpha-D-glucosamine + holo-[ACP] + H(+) [RHEA:53836] PMID:18422345, PMID:19655786, PMID:8444173
  UDP-3-O-[(3R)-3-hydroxytetradecanoyl]-alpha-D-glucosamine + (3R)-hydroxytetradecanoyl-[ACP] = UDP-2-N,3-O-bis[(3R)-3-hydroxytetradecanoyl]-alpha-D-glucosamine + holo-[ACP] + H(+) [RHEA:17817] PMID:18422345, PMID:19655786, PMID:8444173
  Regulation: Inhibited by divalent cations such as Ca(2+) and Mg(2+).
Step 4 of 6: UDP-2,3-diacylglucosamine hydrolase, gene lpxH (b0524), UniProt P43341, EC 3.6.1.54
  UDP-2-N,3-O-bis[(3R)-3-hydroxytetradecanoyl]-alpha-D-glucosamine + H2O = 2-N,3-O-bis[(3R)-3-hydroxytetradecanoyl]-alpha-D-glucosaminyl 1-phosphate + UMP + 2 H(+) [RHEA:25213] PMID:12000770, PMID:12000771
  Cofactors: Mn(2+)
  Regulation: Inhibited by a sulfonyl piperazine compound that shows antibacterial activity against E.coli; LpxH is the cellular target of this compound (PubMed:25733621). Inhibited by 0.01% (or more) Triton X-100 in vitro (PubMed:12000770).
  Location: Cell inner membrane; Peripheral membrane protein; Cytoplasmic side. Cytoplasm
  Function: Hydrolyzes the pyrophosphate bond of UDP-2,3-diacylglucosamine to yield 2,3-diacylglucosamine 1-phosphate (lipid X) and UMP by catalyzing the attack of water at the alpha-P atom (PubMed:12000770). Involved in the biosynthesis of lipid A, a phosphorylated glycolipid that anchors the lipopolysaccharide to the outer membrane of the cell (PubMed:12000770, PubMed:12000771). Is essential for E.coli growth (PubMed:12000771). Does not cleave the unacylated UDP-GlcNAc, the mono-acylated UDP-3-O-(R)-3-hydroxymyristoyl-GlcNAc, and CDP-diacylglycerol (PubMed:12000770).
  Evidence for the pathway: curator inference (PMID:12000770, PMID:12000771)
Step 5 of 6: Lipid-A-disaccharide synthase, gene lpxB (b0182), UniProt P10441, EC 2.4.1.182
  2-N,3-O-bis[(3R)-3-hydroxytetradecanoyl]-alpha-D-glucosaminyl 1-phosphate + UDP-2-N,3-O-bis[(3R)-3-hydroxytetradecanoyl]-alpha-D-glucosamine = lipid A disaccharide (E. coli) + UDP + H(+) [RHEA:22668] PMID:6370995
  a lipid X + a UDP-2-N,3-O-bis[(3R)-3-hydroxyacyl]-alpha-D-glucosamine = a lipid A disaccharide + UDP + H(+) [RHEA:67828] PMID:6370995
  Function: Condensation of UDP-2,3-diacylglucosamine and 2,3-diacylglucosamine-1-phosphate to form lipid A disaccharide, a precursor of lipid A, a phosphorylated glycolipid that anchors the lipopolysaccharide to the outer membrane of the cell.
Step 6 of 6: Tetraacyldisaccharide 4'-kinase, gene lpxK (b0915), UniProt P27300, EC 2.7.1.130
  lipid A disaccharide (E. coli) + ATP = lipid IVA (E. coli) + ADP + H(+) [RHEA:20700] PMID:9268317

Pathway: lipid IV(A) biosynthesis (glycolipid biosynthesis) in Escherichia coli (strain K12).
